Organism: Homo sapiens

Regulation collected from pathway and interaction resources:
- CTNNB1 (Catenin beta-1) induces transcription of [this gene product] [Pavlidis2021, TFactS, TRRUST; PMID 17273793, 19679347, 21622533]
- TCF7L2 (Transcription factor 7-like 2) induces transcription of [this gene product] [Pavlidis2021, TRRUST, DoRothEA confidence D; PMID 19679347, 21622533]
- AR (Androgen receptor) regulates transcription of [this gene product] [HTRIdb; PMID 20610535]
- MYC (Myc proto-oncogene protein) regulates transcription of [this gene product] [HTRIdb; PMID 18414489]
- NR5A1 (Steroidogenic factor 1) induces transcription of [this gene product] [ExTRI, TRRUST, DoRothEA confidence D; PMID 21622533]

Intercellular roles and location: intracellular

Target: STARD7
Identifier: Q9NQZ5
Protein name: StAR-related lipid transfer protein 7, mitochondrial